Organism: Homo sapiens
Source: DisGeNet, disease

Members (3):
1. SLC30A10, TRHR, TSHB

Category: Primary Hypothyroidism